Type: protein
Organism: Homo sapiens

Targets:
- [this protein] up-regulates the activity of ACLY by phosphorylation. PMID 35070754
- [this protein] down-regulates BCKDHA by phosphorylation at Ser337. PMID 3947057

Regulator: BCKDK
Identifier: O14874
Protein name: Branched-chain alpha-ketoacid dehydrogenase kinase